MNXR106125: Resistance-Nodulation-Cell Division (RND)

Reaction: hydrogencarbonate (MNXM1094693) [side 1] + 2,4-dinitrophenyl-S-glutathione (MNXM1101886) [side 1] + dehydroepiandrosterone 3-sulfate (MNXM736990) [side 2] = hydrogencarbonate (MNXM1094693) [side 2] + 2,4-dinitrophenyl-S-glutathione (MNXM1101886) [side 2] + dehydroepiandrosterone 3-sulfate (MNXM736990) [side 1]
Mass and charge balanced. Transport between compartments.
EC numbers: 2.A.60.1.5

The same reaction in each source database:
- BiGG r2228 (Resistance-Nodulation-Cell Division (RND)): Bicarbonate [extracellular] + Dehydroepiandrosterone sulfate [cytosol] + S-glutathionyl-2-4-dinitrobenzene [extracellular] = Bicarbonate [cytosol] + Dehydroepiandrosterone sulfate [extracellular] + S-glutathionyl-2-4-dinitrobenzene [cytosol]
- VMH r2228: Bicarbonate [cytosol] + 3beta-hydroxyandrost-5-en-17-one 3-sulfate(1-) [extracellular] + 1-(S-Glutathionyl)-2,4-Dinitrobenzene [cytosol] => Bicarbonate [extracellular] + 3beta-hydroxyandrost-5-en-17-one 3-sulfate(1-) [cytosol] + 1-(S-Glutathionyl)-2,4-Dinitrobenzene [extracellular]
